HRAS: pathway-derived functional interactions
Reactome functional interaction network. Organism: Homo sapiens.

- HRAS acts on [activation, catalysis, inhibition, same complex, shared input] RASA1.
- HRAS acts on [activation, inhibition] DOK1.
- HRAS acts on [activation, same complex, same reaction, shared input] PIK3CA, PIK3R1.
- HRAS acts on [activation, same complex, shared input] RALGDS, SDC2.
- HRAS acts on [activation, same reaction] RAC1, YWHAZ.
- HRAS acts on [activation] PIM1, RACK1, RHOA, RIN1, RIN2, SFN, TRPV1, YWHAE, YWHAG, YWHAH, YWHAQ.
- HRAS acts on [catalysis, inhibition, same complex, same reaction, shared input] KSR1.
- HRAS acts on [catalysis, shared input] RPS27A, UBA52, UBB, UBC.
- HRAS acts on [catalysis] RALA, RALB.
- HRAS acts on and is acted on by [activation, catalysis, same complex, same reaction, shared input] BRAF, RAF1.
- HRAS acts on and is acted on by [activation, catalysis, same complex, shared input] YWHAB.
- HRAS acts on and is acted on by [activation, catalysis, same reaction] PAK2.
- HRAS acts on and is acted on by [catalysis, same complex, shared input] ARAF.
- HRAS acts on and is acted on by [catalysis, shared input] KRAS, NRAS.
- HRAS acts on and is inhibited (-) by [activation, inhibition] FCER1A, FCER1G, FCGR2B, INPP5D, MS4A2.
- HRAS inhibits (-) [inhibition] AGK, AKAP9, FAM131B, KIAA1549, PAPSS1, SND1, TRIM24.
- HRAS is acted on by [activation, catalysis, inhibition, same complex, shared input] MAPK1.
- HRAS is acted on by [activation, catalysis] BDNF, CSF2, CSF2RA, CSF2RB, EGF, EGFR, ERBB2, ERBB3, FGF1, FGF10, FGF16, FGF17, FGF18, FGF19, FGF2, FGF20, FGF22, FGF23, FGF3, FGF4, FGF5, FGF6, FGF7, FGF8, FGF9, FGFR1, FGFR2, FGFR3, FGFR4, FRS2, FRS3, GRB2, HGF, IL2, IL2RA, IL2RB, IL2RG, IRS1, JAK1, JAK2, JAK3, KL, KLB, MET, NRG1, NTF4, NTRK2, PDGFB, PDGFRB, PTK2, RANBP9, RASGRF1, RASGRP1, SOS1, VAV1.
- HRAS is acted on by [activation, same reaction] PRKCA, PRKCB, SRC.
- HRAS is acted on by [activation] AR, ARAP1, ARAP2, ARFGAP1, ARFGAP3, ARHGAP5, ARHGAP6, ASAP1, BTK, CCL4, CD209, CHN1, CSK, EFNB1, EFNB2, EFNB3, EPHB1, EPHB2, F2, F2RL3, FLJ00404, GAB1, GNAI2, GNAI3, GNAO1, GNAZ, GNB1, GNG2, GRAP2, HCK, IGF1, IGF1R, INS, INSR, ITGA6, ITGB4, KIT-LIGAND, LCK, MAP3K11, NGF, NGFR, NTF3, NTRK3, PELP1, PHB1, PIK3C2G, PRKCD, PRKCE, PRKCG, PRKCH, PRKCQ, PTPN11, SOCS1, SOCS3.
- HRAS is acted on by [catalysis, inhibition, same complex, shared input] MAP2K1, MAP2K2, MAPK3.
- HRAS is acted on by [catalysis] ACTN2, ANGPT1, AREG, ARTN, BTC, CAMK2A, CAMK2B, CDC37, CRKL, DLG1, DLG2, DLG3, DLG4, EPGN, EPO, EPOR, ERBB4, EREG, ERLIN2, ETV6, FLT3, FLT3LG, FYN, GFRA2, GFRA3, GFRA4, GOLGA7, GOLGB1, GRIN1, GRIN2B, HBEGF, HSP90AA1, IL3, IL3RA, IL5, IL5RA, IRS2, KIT, KITLG, LAT, LRRC7, LYN, NCAM1, NEFL, NRG2, NRG4, NRTN, PAK1, PAK3, PDGFA, PDGFRA, PPP5C, PSPN, PTPRA, RAPGEF1, RAPGEF2, RASGEF1A, RASGRF2, RASGRP3, RASGRP4, RCE1, SHC2, SHC3, SPHK1, SPTA1, SPTAN1, SPTB, SPTBN1, SPTBN2, SPTBN4, SPTBN5, TEK, TGFA, ZDHHC9.
- HRAS is acted on by [expression control] NFIC, PBX3, SP1, TFAP2A, TP53.
- HRAS is functionally linked, without direction, to [activation, catalysis, inhibition] GDNF, GFRA1, RET, SHC1.
- HRAS is functionally linked, without direction, to [activation, inhibition] GAB2, GNAI1, GNGT1.
- HRAS is functionally linked, without direction, to [catalysis, inhibition, same complex, shared input] MARK3.
- HRAS is functionally linked, without direction, to [catalysis, inhibition] ABHD17A, ABHD17B, ABHD17C, FNTA, FNTB, ICMT, LYPLA1.
- HRAS is functionally linked, without direction, to [same complex, same reaction, shared input] PEBP1.
- HRAS is functionally linked, without direction, to [same complex, shared input] CAV2, DAB2IP, NF1, PDPK1, PIK3CB, PIK3R2, PRKCZ, RASA2, RASA3, RASA4, RASAL1, RASAL2, RASAL3, RGL1, RGL2, RGL3, SPRED1, SPRED2, SYNGAP1, TIAM1.
- HRAS is functionally linked, without direction, to [same complex] IKZF3.
- HRAS is functionally linked, without direction, to [same reaction] ADCY1, CALM3, CCL11, EDN1, ETS1, ETS2, FLJ00371, GNA13, IQGAP1, MAP3K1, NCF2, PPP2CA, PPP2R1A, PPP2R2B.
- HRAS is inhibited by (-) [inhibition, same complex, shared input] BRAP.
- HRAS is inhibited by (-) [inhibition] ARHGAP35, DOK2, NCK1, PAQR5, SPRY1, SPRY2, SPRY4.